Lipk, lipase, family member K (Rattus norvegicus)

Lipid-related gene in the LIPID MAPS Proteome Database (LMP013115). Gene ID 294094. UniProt D4A9L7.

Synonyms: Lipl2;
Alternate names: lipase member K; lipase K; lipase-like, ab-hydrolase domain containing 2;
Map Location: 1q52
Similarity: Belongs to the AB hydrolase superfamily. Lipase family
GO function: hydrolase activity, acting on ester bonds (IEA)
GO process: lipid catabolic process (IEA)
Domains: Alpha/Beta hydrolase fold; Alpha/beta hydrolase fold-1; Lipase, eukaryotic; Partial AB-hydrolase lipase domain